Relations of Homo sapiens HSPE1 in Comparative Toxicogenomics Database, through Pathway Commons
Gene-to-gene relations here were derived automatically, often by joining two papers through a shared chemical. They need not mean that one gene acts on the other.

HSPE1 has its expression controlled by CRTC3 [PMID 21536665]; FGF2 [PMID 37664457]; INS [PMID 28628672]; PIK3CA [PMID 20453058].
HSPE1 has its state changed by OGA.
HSPE1 is affected by (-)-epigallocatechin 3-gallate [PMID 31195006]; 17beta-estradiol [PMID 20106945]; 2-methylcholine [PMID 21179406]; 3-isobutyl-1-methyl-7H-xanthine [PMID 28628672]; 4,4'-sulfonyldiphenol [PMID 34186270]; 5-fluorouracil [PMID 15152939]; Delta(9)-tetrahydrocannabinol [PMID 16039398, 32103029]; FR900359 [PMID 37730182]; ICI D1694 [PMID 15152939]; N(alpha)-methyl-L-tryptophan [PMID 31054353]; N-methyl-4-phenylpyridinium; U0126 [PMID 12710931]; acrylamide [PMID 32763439]; aflatoxin B1 [PMID 27153756]; albendazole [PMID 16861626]; all-trans-retinoic acid [PMID 12875902, 17218384, 23724009]; antimycin A [PMID 33512557]; atrazine [PMID 22378314]; benzo[a]pyrene diol epoxide I [PMID 20382639]; bisphenol A [PMID 25181051, 30903817, 33376534, 37567409]; bisphenol F [PMID 28628672]; cadmium atom [PMID 11985888, 21120746]; caffeic acid [PMID 19442820]; calcitriol [PMID 12875902]; carbonyl cyanide p-trifluoromethoxyphenylhydrazone [PMID 16039398].
HSPE1 is affected by chloropicrin [PMID 26352163]; cisplatin [PMID 21858171]; cobalt dichloride [PMID 19376846]; copper(II) oxide [PMID 25470785]; cyclosporin A [PMID 20106945, 25562108]; deguelin [PMID 33512557]; dexamethasone [PMID 28628672]; dihydroxyacetone [PMID 32506039]; doxorubicin [PMID 29385562]; enzyme inhibitor [PMID 23301498]; ethanol [PMID 31059573]; ethyl methanesulfonate [PMID 23649840]; fenpyroximate [PMID 33512557]; folic acid [PMID 27293554]; gold molecular entity [PMID 34973136]; hydrogen peroxide [PMID 20044591, 21179406]; indometacin [PMID 28628672]; ivermectin [PMID 16861626, 32959892]; leflunomide [PMID 28988120, 29427785]; methyl methanesulfonate [PMID 23649840]; oxaliplatin [PMID 15152939]; paracetamol [PMID 25704631, 29067470]; paraquat [PMID 17935786, 20883675]; phenethyl isothiocyanate; phenobarbital [PMID 19159669, 23091169].
HSPE1 is affected by picoxystrobin [PMID 33512557]; piroxicam [PMID 21858171]; pterostilbene [PMID 24936659]; pyrimidifen [PMID 33512557]; quercetin [PMID 17292933]; rotenone [PMID 21536665, 33512557]; selenomethionine [PMID 18444160]; sodium arsenite [PMID 16014739, 28595984, 29361514, 34032870]; tebufenpyrad [PMID 33512557]; thapsigargin [PMID 19442820, 22378314]; tunicamycin [PMID 22378314]; urethane [PMID 28818685]; zinc pyrithione [PMID 21424779].